A compound

Properties
- Formula: C5H12ClN2O2P
- Exact mass: 198.0325
- Mol weight: 198.59

Reactions
- Cyclophosphamide <=> this compound + Chloroacetaldehyde (R08276, EC 1.14.14.-)
- Ifosfamide <=> this compound + Chloroacetaldehyde (R08286, EC 1.14.14.1, 1.14.14.-)

Pathways
- Drug metabolism - cytochrome P450 (map00982)

This compound is Dechloroethylcyclophosphamide.
KEGG compound C16550
Also called: 3-Dechloroethylifosfamide

Cross-references
- CAS: 36761-83-8
- PubChem: 51090879
- NIKKAJI: J426.680C
